Ub:E1 (UBA1 substrate)
Type: complex
Organism: Homo sapiens
Identifier: SIGNOR-C495
Members: UBA1, Ubiquitin

Curated causal relations that act on it:
- UBA1 (Ubiquitin-like modifier-activating enzyme 1) is a component of Ub:E1 (UBA1 substrate) (complex).
  Evidence (PMID 24816100; Homo sapiens): The activation of ubiquitin by the ubiquitin-activating enzyme Uba1 (E1) constitutes the first step in the covalent modification of target proteins with ubiquitin. This activation is a three-step process in which ubiquitin is adenylated at its C-terminal glycine, followed by the covalent attachment of ubiquitin to a catalytic cysteine residue of Uba1 and the subsequent adenylation of a second ubiquitin.
- Ubiquitin (protein family: UBB, UBC, RPS27A, UBA52) is a component of Ub:E1 (UBA1 substrate) (complex).
  Evidence (PMID 24816100; Homo sapiens): The activation of ubiquitin by the ubiquitin-activating enzyme Uba1 (E1) constitutes the first step in the covalent modification of target proteins with ubiquitin. This activation is a three-step process in which ubiquitin is adenylated at its C-terminal glycine, followed by the covalent attachment of ubiquitin to a catalytic cysteine residue of Uba1 and the subsequent adenylation of a second ubiquitin.